rhto: Glycolysis
Organism: Rhodotorula toruloides
71 reactions and 56 genes.

- 3-methyl-2-oxobutanoate + H+ => CO2 + isobutyraldehyde in the cytoplasm. 3-methyl-2-oxobutanoate decarboxylase (EC 4.1.1.-, 4.1.1.1, 4.1.1.43, 4.1.1.74), encoded by RHTO_00098. Included by getModelFromHomology
- H+ + isobutyraldehyde + NADH => isobutanol + NAD in the cytoplasm. aldehyde dehydrogenase (isobutyl alcohol, NAD) (EC 1.1.1.-, 1.1.1.1, 1.1.1.284), encoded by RHTO_03062 or RHTO_03098 or RHTO_03559. Included by getModelFromHomology
- H+ + isobutyraldehyde + NADPH => isobutanol + NADP(+) in the cytoplasm. aldehyde dehydrogenase (isobutyl alcohol, NADP) (EC 1.1.1.2), encoded by RHTO_01922 or RHTO_01930 or RHTO_07249 or RHTO_07889. Included by getModelFromHomology
- acetaldehyde + H2O + NADP(+) => acetate + 2 H+ + NADPH in the cytoplasm. aldehyde dehydrogenase (acetaldehyde, NADP) (EC 1.2.1.4), encoded by RHTO_04310 or RHTO_04425 or RHTO_05838. Included by getModelFromHomology
- acetate + ATP + CoA => acetyl-CoA + AMP + diphosphate in the cytoplasm. acetyl-CoA synthetase (EC 6.2.1.1), encoded by RHTO_08027. Included by getModelFromHomology
- H2O + indol-3-ylacetaldehyde + NADP(+) => 2 H+ + indole-3-acetate + NADPH in the cytoplasm. aldehyde dehydrogenase (indole-3-acetaldehyde, NADP) (EC 1.2.1.4), encoded by RHTO_04310 or RHTO_04425 or RHTO_05838. Included by getModelFromHomology
- (S)-3-methyl-2-oxopentanoate + H+ => 2-methylbutanal + CO2 in the cytoplasm. 3-methyl-2-oxopentanoate decarboxylase (EC 4.1.1.-, 4.1.1.1, 4.1.1.43, 4.1.1.74), encoded by RHTO_00098. Included by getModelFromHomology
- 2-methylbutanal + H+ + NADH => 2-methylbutanol + NAD in the cytoplasm. aldehyde dehydrogenase (2-methylbutanol, NAD) (EC 1.1.1.-, 1.1.1.1, 1.1.1.284), encoded by RHTO_03062 or RHTO_03098 or RHTO_03559. Included by getModelFromHomology
- 2-methylbutanal + H+ + NADPH => 2-methylbutanol + NADP(+) in the cytoplasm. aldehyde dehydrogenase (2-methylbutanol, NADP) (EC 1.1.1.-, 1.1.1.2), encoded by RHTO_00641 or RHTO_01922 or RHTO_01930 or RHTO_03963 or RHTO_06555 or RHTO_07249 or RHTO_07889. Included by getModelFromHomology
- 4-methyl-2-oxopentanoate + H+ => 3-methylbutanal + CO2 in the cytoplasm. 4-methyl-2-oxopentanoate decarboxylase (EC 4.1.1.-), encoded by RHTO_00098. Identified from homology to Yarrowia lipolytica
- 3-methylbutanal + H+ + NADH => isoamylol + NAD in the cytoplasm. aldehyde dehydrogenase (isoamyl alcohol, NAD) (EC 1.1.1.-, 1.1.1.1, 1.1.1.284), encoded by RHTO_03062 or RHTO_03098 or RHTO_03559. Included by getModelFromHomology
- 3-methylbutanal + H+ + NADPH => isoamylol + NADP(+) in the cytoplasm. aldehyde dehydrogenase (isoamyl alcohol, NADP) (EC 1.1.1.2), encoded by RHTO_01922 or RHTO_01930 or RHTO_07249 or RHTO_07889. Included by getModelFromHomology
- acetate + ATP + CoA => acetyl-CoA + AMP + diphosphate in the nucleus. acetyl-CoA synthetase nuclear (EC 6.2.1.1), encoded by RHTO_08027. Included by getModelFromHomology
- acetaldehyde + H+ + NADH => ethanol + NAD in the mitochondrion. mitochondrial alcohol dehydrogenase (EC 1.1.1.1), encoded by RHTO_03062 or RHTO_03098 or RHTO_04708. Included by getModelFromHomology
- 2-methylbutanal + H+ + NADH => 2-methylbutanol + NAD in the mitochondrion. aldehyde dehydrogenase (2-methylbutanol, NAD) (EC 1.1.1.1), encoded by RHTO_03062 or RHTO_03098 or RHTO_04708. Included by getModelFromHomology
- H+ + NADH + phenylacetaldehyde => 2-phenylethanol + NAD in the cytoplasm. aldehyde dehydrogenase (2-phenylethanol, NAD) (EC 1.1.1.-, 1.1.1.1, 1.1.1.284), encoded by RHTO_03062 or RHTO_03098 or RHTO_03559. Included by getModelFromHomology
- H+ + NADH + phenylacetaldehyde => 2-phenylethanol + NAD in the mitochondrion. aldehyde dehydrogenase (2-phenylethanol, NAD) (EC 1.1.1.1), encoded by RHTO_03062 or RHTO_03098 or RHTO_04708. Included by getModelFromHomology
- H+ + NADPH + phenylacetaldehyde => 2-phenylethanol + NADP(+) in the cytoplasm. aldehyde dehydrogenase (2-phenylethanol, NADP) (EC 1.1.1.2), encoded by RHTO_01922 or RHTO_01930 or RHTO_07249 or RHTO_07889. Included by getModelFromHomology
- 3-aminopropanal + H2O + NAD => beta-alanine + 2 H+ + NADH in the cytoplasm. aldehyde dehydrogenase (3-aminopropanal, NAD) (EC 1.2.1.3), encoded by RHTO0S_21e01882g or RHTO_04310 or RHTO_04425 or RHTO_05680 or RHTO_05838. Included by getModelFromHomology
- acetaldehyde + H2O + NAD => acetate + 2 H+ + NADH in the mitochondrion. aldehyde dehydrogenase (acetylaldehyde, NAD) (EC 1.2.1.5), encoded by RHTO_02062 or RHTO_04310 or RHTO_04425 or RHTO_05838. Included by getModelFromHomology
- acetate + ATP + CoA => acetyl-CoA + AMP + diphosphate in the mitochondrion. acetyl-CoA synthetase (EC 6.2.1.1), encoded by RHTO_08027. Included by getModelFromHomology
- acetaldehyde + H2O + NADP(+) => acetate + 2 H+ + NADPH in the mitochondrion. aldehyde dehydrogenase (acetylaldehyde, NADP) (EC 1.2.1.5), encoded by RHTO_02062 or RHTO_04310 or RHTO_04425 or RHTO_05838. Included by getModelFromHomology
- H2O + indol-3-ylacetaldehyde + NAD => 2 H+ + indole-3-acetate + NADH in the mitochondrion. aldehyde dehydrogenase (indole-3-acetaldehyde, NAD) (EC 1.2.1.5), encoded by RHTO_02062 or RHTO_04310 or RHTO_04425 or RHTO_05838. Included by getModelFromHomology
- H2O + indol-3-ylacetaldehyde + NADP(+) => 2 H+ + indole-3-acetate + NADPH in the mitochondrion. aldehyde dehydrogenase (indole-3-acetaldehyde, NADP) (EC 1.2.1.5), encoded by RHTO_02062 or RHTO_04310 or RHTO_04425 or RHTO_05838. Included by getModelFromHomology
- 3-methylbutanal + H+ + NADH => isoamylol + NAD in the mitochondrion. aldehyde dehydrogenase (isoamyl alcohol, NAD) (EC 1.1.1.1), encoded by RHTO_03062 or RHTO_03098 or RHTO_04708. Included by getModelFromHomology
- H+ + isobutyraldehyde + NADH => isobutanol + NAD in the mitochondrion. aldehyde dehydrogenase (isobutyl alcohol, NAD) (EC 1.1.1.1), encoded by RHTO_03062 or RHTO_03098 or RHTO_04708. Included by getModelFromHomology
- H2O + NAD + phenylacetaldehyde => 2 H+ + NADH + phenylacetic acid in the cytoplasm. aldehyde dehydrogenase (phenylacetaldehyde, NAD) (EC 1.2.1.3), encoded by RHTO_04310 or RHTO_04425 or RHTO_05838. Included by getModelFromHomology
- H+ + indol-3-ylacetaldehyde + NADH => NAD + tryptophol in the mitochondrion. aldehyde dehydrogenase (tryptophol, NAD) (EC 1.1.1.1), encoded by RHTO_03062 or RHTO_03098 or RHTO_04708. Included by getModelFromHomology
- 4-aminobutanal + H2O + NAD => gamma-aminobutyrate + 2 H+ + NADH in the mitochondrion. Aminobutyraldehyde dehydrogenase (EC 1.2.1.5), encoded by RHTO_02062 or RHTO_04310 or RHTO_04425 or RHTO_05838. Included by getModelFromHomology
- D-fructose 1-phosphate <=> D-glyceraldehyde + dihydroxyacetone phosphate in the cytoplasm. D-fructose 1-phosphate D-glyceraldehyde-3-phosphate-lyase (EC 4.1.2.13), encoded by RHTO_03043. Included by getModelFromHomology
- D-fructose 1,6-bisphosphate <=> dihydroxyacetone phosphate + glyceraldehyde 3-phosphate in the cytoplasm. fructose-bisphosphate aldolase (EC 4.1.2.13), encoded by RHTO_03043. Included by getModelFromHomology
- sedoheptulose 1,7-bisphosphate <=> D-erythrose 4-phosphate + dihydroxyacetone phosphate in the cytoplasm. sedoheptulose 1,7-bisphosphate D-glyceraldehyde-3-phosphate-lyase (EC 4.1.2.13), encoded by RHTO_03043. Included by getModelFromHomology
- dihydroxyacetone phosphate <=> glyceraldehyde 3-phosphate in the cytoplasm. triose-phosphate isomerase (EC 5.3.1.1), encoded by RHTO_01329. Included by getModelFromHomology
- glyceraldehyde 3-phosphate + NAD + phosphate <=> 1,3-bisphospho-D-glycerate + H+ + NADH in the cytoplasm. glyceraldehyde-3-phosphate dehydrogenase (EC 1.2.1.12), encoded by RHTO0S_19e00408g or RHTO_01292 or RHTO_03746. Included by getModelFromHomology
- 1,3-bisphospho-D-glycerate <=> 2,3-bisphospho-D-glyceric acid + H+ in the cytoplasm. diphosphoglyceromutase (EC 5.4.2.11), encoded by RHTO_04793 or RHTO_07773. Included by getModelFromHomology
- 1,3-bisphospho-D-glycerate + ADP <=> 3-phosphonato-D-glycerate(3-) + ATP in the cytoplasm. phosphoglycerate kinase (EC 2.7.2.3), encoded by RHTO0S_30e00254g or RHTO_00033. Included by getModelFromHomology
- 3-phosphonato-D-glycerate(3-) <=> 2-phospho-D-glyceric acid in the cytoplasm. phosphoglycerate mutase (EC 5.4.2.11), encoded by RHTO_04793 or RHTO_07535 or RHTO_07773. Included by getModelFromHomology
- 2-phospho-D-glyceric acid <=> H2O + phosphoenolpyruvate in the cytoplasm. enolase (EC 4.2.1.11), encoded by RHTO_00323. Included by getModelFromHomology
- ADP + H+ + phosphoenolpyruvate => ATP + pyruvate in the cytoplasm. pyruvate kinase (EC 2.7.1.40), encoded by RHTO_01610. Included by getModelFromHomology
- H+ + pyruvate => acetaldehyde + CO2 in the cytoplasm. pyruvate decarboxylase (EC 4.1.1.-, 4.1.1.1, 4.1.1.43, 4.1.1.74), encoded by RHTO_00098. Included by getModelFromHomology
- 2 acetaldehyde => (R)-acetoin in the cytoplasm. acetaldehyde condensation (EC 4.1.1.-, 4.1.1.1, 4.1.1.43, 4.1.1.74), encoded by RHTO_00098. Included by getModelFromHomology
- acetaldehyde + H+ + pyruvate => (R)-acetoin + CO2 in the cytoplasm. pyruvate decarboxylase (acetoin-forming) (EC 4.1.1.-, 4.1.1.1, 4.1.1.43, 4.1.1.74), encoded by RHTO_00098. Included by getModelFromHomology
- acetaldehyde + H+ + NADH => ethanol + NAD in the cytoplasm. alcohol dehydrogenase, (acetaldehyde to ethanol) (EC 1.1.1.1), encoded by RHTO_03062 or RHTO_03098. Included by getModelFromHomology
- ethanol + NAD => acetaldehyde + H+ + NADH in the cytoplasm. alcohol dehydrogenase (ethanol to acetaldehyde) (EC 1.1.1.1), encoded by RHTO_00513 or RHTO_00517 or RHTO_03062 or RHTO_03098. Included by getModelFromHomology
- acetaldehyde + H2O + NAD => acetate + H+ + NADH in the cytoplasm. acetaldehyde dehydrogenase (EC 1.2.1.3), encoded by RHTO0S_21e01882g or RHTO_02062 or RHTO_04310 or RHTO_04425 or RHTO_05680 or RHTO_05838. Included by getModelFromHomology
- formaldehyde + glutathione + NAD => H+ + NADH + S-formylglutathione in the cytoplasm. formaldehyde dehydrogenase (EC 1.1.1.-, 1.1.1.1, 1.1.1.284), encoded by RHTO_03559. Included by getModelFromHomology
- L-glycine + NAD + THF => 5,10-methylenetetrahydrofolate + ammonium + CO2 + NADH in the mitochondrion. glycine cleavage system (EC 1.4.4.2, 1.8.1.4, 2.1.2.10), encoded by RHTO_02808 and RHTO_01709 and RHTO_07893 and RHTO_06925. Included by getModelFromHomology
- ATP + D-fructose => ADP + D-fructose 6-phosphate + H+ in the cytoplasm. hexokinase (D-fructose:ATP) (EC 2.7.1.1), encoded by RHTO_06072 or RHTO_06870. Included by getModelFromHomology
- D-glucose 6-phosphate <=> D-fructose 6-phosphate in the cytoplasm. glucose-6-phosphate isomerase (EC 5.3.1.9), encoded by RHTO_04058. Included by getModelFromHomology
- ATP + D-fructose 6-phosphate => ADP + D-fructose 1,6-bisphosphate + H+ in the cytoplasm. phosphofructokinase (EC 2.7.1.11), encoded by RHTO_00494. Included by getModelFromHomology
- D-fructose 1,6-bisphosphate + H2O => D-fructose 6-phosphate + phosphate in the cytoplasm. fructose-bisphosphatase (EC 3.1.3.11), encoded by RHTO_03046. Included by getModelFromHomology
- ATP + D-glucose => ADP + D-glucose 6-phosphate + H+ in the cytoplasm. hexokinase (D-glucose:ATP) (EC 2.7.1.1, 2.7.1.2), encoded by RHTO_06072 or RHTO_06870. Included by getModelFromHomology
- D-glucose 6-phosphate <=> D-glucose 1-phosphate in the cytoplasm. phosphoglucomutase (EC 5.4.2.2), encoded by RHTO_07820. Included by getModelFromHomology
- ATP + D-mannose => ADP + D-mannose 6-phosphate + H+ in the cytoplasm. hexokinase (D-mannose:ATP) (EC 2.7.1.1), encoded by RHTO_06072 or RHTO_06870. Included by getModelFromHomology
- H+ + indole-3-pyruvate => CO2 + indol-3-ylacetaldehyde in the cytoplasm. indole-3-pyruvate decarboxylase (EC 4.1.1.-, 4.1.1.1, 4.1.1.43, 4.1.1.74), encoded by RHTO_00098. Included by getModelFromHomology
- H+ + indol-3-ylacetaldehyde + NADH => NAD + tryptophol in the cytoplasm. aldehyde dehydrogenase (tryptophol, NAD) (EC 1.1.1.-, 1.1.1.1, 1.1.1.284), encoded by RHTO_03062 or RHTO_03098 or RHTO_03559. Included by getModelFromHomology
- ATP + oxaloacetate => ADP + CO2 + phosphoenolpyruvate in the cytoplasm. phosphoenolpyruvate carboxykinase (EC 4.1.1.49), encoded by RHTO_07480. Included by getModelFromHomology
- alpha-D-ribose 1-phosphate(2-) <=> ribose-5-phosphate in the cytoplasm. phosphopentomutase (EC 5.4.2.2, 5.4.2.7), encoded by RHTO_01766 or RHTO_07820. Included by getModelFromHomology
- CoA + NAD + pyruvate => acetyl-CoA + CO2 + NADH in the mitochondrion. pyruvate dehydrogenase (EC 1.2.4.1, 1.8.1.4, 2.3.1.12), encoded by (RHTO_07250 and RHTO_01852 and RHTO_07893 and RHTO_01754 and RHTO_03543) or RHTO_03059. Included by getModelFromHomology
- 5,10-methenyl-THF + H2O => 5-formyltetrahydrofolic acid + H+ in the mitochondrion. tetrahydrofolate aminomethyltransferase (EC 1.4.4.2, 1.8.1.4, 2.1.2.10), encoded by RHTO_02808 and RHTO_01709 and RHTO_07893 and RHTO_06925. Included by getModelFromHomology
- UDP-D-glucose <=> UDP-D-galactose in the cytoplasm. UDPglucose 4-epimerase (EC 5.1.3.2, 5.1.3.3), encoded by RHTO_00391 or RHTO_03041. Included by getModelFromHomology
- H+ + L-glycine + lipoamide => CO2 + S(8)-aminomethyldihydrolipoamide in the mitochondrion. glycine-cleavage complex (lipoamide) (EC 1.4.4.2, 1.8.1.4, 2.1.2.10), encoded by RHTO_02808 and RHTO_01709 and RHTO_07893 and RHTO_06925. Included by getModelFromHomology
- S(8)-aminomethyldihydrolipoamide + THF => 5,10-methylenetetrahydrofolate + ammonium + dihydrolipoamide in the mitochondrion. glycine-cleavage system (lipoamide) (EC 1.4.4.2, 1.8.1.4, 2.1.2.10), encoded by RHTO_02808 and RHTO_01709 and RHTO_07893 and RHTO_06925. Included by getModelFromHomology
- dihydrolipoamide + NAD => H+ + lipoamide + NADH in the mitochondrion. glycine-cleavage complex (lipoamide) (EC 1.2.4.2, 1.4.4.2, 1.8.1.4, 2.1.2.10, 2.3.1.61), encoded by (RHTO_02312 and RHTO_07893 and RHTO_04225) or (RHTO_02312 and RHTO_07893 and RHTO_07860) or (RHTO_02808 and RHTO_01709 and RHTO_07893 and RHTO_06925) or RHTO_07860. Included by getModelFromHomology
- 2-oxoglutarate + H+ + lipoamide => CO2 + S(8)-succinyldihydrolipoamide in the mitochondrion. oxoglutarate dehydrogenase (lipoamide) (EC 1.2.4.2, 1.8.1.4, 2.3.1.61), encoded by (RHTO_02312 and RHTO_07893 and RHTO_04225) or (RHTO_02312 and RHTO_07893 and RHTO_07860) or RHTO_07860. Included by getModelFromHomology
- CoA + S(8)-succinyldihydrolipoamide => dihydrolipoamide + succinyl-CoA in the mitochondrion. oxoglutarate dehydrogenase (dihydrolipoamide S-succinyltransferase) (EC 1.2.4.2, 1.8.1.4, 2.3.1.61), encoded by (RHTO_02312 and RHTO_07893 and RHTO_04225) or (RHTO_02312 and RHTO_07893 and RHTO_07860) or RHTO_07860. Included by getModelFromHomology
- H+ + L-glycine + lipoylprotein => CO2 + S(8)-aminomethyldihydrolipoylprotein in the mitochondrion. glycine-cleavage complex (lipoylprotein) (EC 1.4.4.2, 1.8.1.4, 2.1.2.10), encoded by RHTO_02808 and RHTO_01709 and RHTO_07893 and RHTO_06925. Included by getModelFromHomology
- S(8)-aminomethyldihydrolipoylprotein + THF => 5,10-methylenetetrahydrofolate + ammonium + dihydrolipoylprotein in the mitochondrion. glycine-cleavage complex (lipoylprotein) (EC 1.4.4.2, 1.8.1.4, 2.1.2.10), encoded by RHTO_02808 and RHTO_01709 and RHTO_07893 and RHTO_06925. Included by getModelFromHomology
- dihydrolipoylprotein + NAD => H+ + lipoylprotein + NADH in the mitochondrion. glycine-cleavage complex (lipoylprotein) (EC 1.4.4.2, 1.8.1.4, 2.1.2.10), encoded by RHTO_02808 and RHTO_01709 and RHTO_07893 and RHTO_06925. Included by getModelFromHomology
- ATP + sedoheptulose 7-phosphate => ADP + H+ + sedoheptulose 1,7-bisphosphate in the cytoplasm. phosphofructokinase (s7p) (EC 2.7.1.11), encoded by RHTO_00494. Included by getModelFromHomology
- sedoheptulose 1,7-bisphosphate => phosphate + sedoheptulose 7-phosphate in the cytoplasm. sedoheptulose bisphosphatase (EC 3.1.3.37), encoded by RHTO_05036. Included by getModelFromHomology

Genes: RHTO_00098, RHTO_08027, RHTO_00513, RHTO_00517, RHTO_03062, RHTO_03098, RHTO_04708, RHTO_03559, RHTO_00641, RHTO_01922, RHTO_01930, RHTO_03963, RHTO_06555, RHTO_07249, RHTO_07889, RHTO0S_21e01882g, RHTO_04310, RHTO_04425, RHTO_05680, RHTO_05838, RHTO_02062, RHTO_03043, RHTO_04793, RHTO_07773, RHTO_00323, RHTO_03046, RHTO_04058, RHTO0S_19e00408g, RHTO_01292, RHTO_03746, RHTO_02808, RHTO_01709, RHTO_07893, RHTO_06925, RHTO_02312, RHTO_04225, RHTO_07860, RHTO_06072, RHTO_06870, RHTO_07480, RHTO_00494, RHTO_07820, RHTO0S_30e00254g, RHTO_00033, RHTO_07535, RHTO_01766, RHTO_07250, RHTO_01852, RHTO_01754, RHTO_03543, RHTO_03059, RHTO_01610, RHTO_01329, RHTO_00391, RHTO_03041, RHTO_05036